Organism: Arabidopsis thaliana (Mouse-ear cress)

Member: Palmitoyl-monogalactosyldiacylglycerol delta-7 desaturase, chloroplastic, gene ADS3 (At3g15850), UniProt Q949X0, EC 1.14.19.42
  a 1-acyl-2-hexadecanoyl-glycerolipid + 2 reduced [2Fe-2S]-[ferredoxin] + O2 + 2 H(+) = a 1-acyl-2-[(7Z)-hexadecenoyl]-glycerolipid + 2 oxidized [2Fe-2S]-[ferredoxin] + 2 H2O [RHEA:46756] PMID:15579662
  Cofactors: Fe(2+)
  Location: Plastid, chloroplast membrane; Multi-pass membrane protein
  Evidence for the pathway: experimental (PMID:15579662)
Member: Allene oxide synthase, chloroplastic, gene CYP74A (At5g42650), UniProt Q96242, EC 4.2.1.92
  (13S)-hydroperoxy-(9Z,11E,15Z)-octadecatrienoate => (9Z,13S,15Z)-12,13-epoxyoctadeca-9,11,15-trienoate + H2O [RHEA:25074] PMID:8756596
  (13S)-hydroperoxy-(9Z,11E)-octadecadienoate => (9Z,13S)-12,13-epoxyoctadeca-9,11-dienoate + H2O [RHEA:84075] PMID:8756596
  Cofactors: heme b
  Location: Plastid, chloroplast, plastoglobule
  Evidence for the pathway: curator inference
Member: Jasmonate O-methyltransferase, gene JMT (At1g19640), UniProt Q9AR07, EC 2.1.1.141
  jasmonate + S-adenosyl-L-methionine = methyl (-)-jasmonate + S-adenosyl-L-homocysteine [RHEA:13349] PMID:11287667
  Cofactors: Mg(2+)
  Location: Cytoplasm. Nucleus
  Evidence for the pathway: experimental (PMID:11287667)
Member: Linoleate 9S-lipoxygenase 1, gene LOX1 (At1g55020), UniProt Q06327, EC 1.13.11.58
  (9Z,12Z)-octadecadienoate + O2 => (9S)-hydroperoxy-(10E,12Z)-octadecadienoate [RHEA:30291] PMID:18949503
  (9Z,12Z,15Z)-octadecatrienoate + O2 => (9S)-hydroperoxy-(10E,12Z,15Z)-octadecatrienoate [RHEA:51248] PMID:18949503
  Cofactors: Fe cation
  Location: Cytoplasm
  Evidence for the pathway: by sequence model
Member: Lipoxygenase 2, chloroplastic, gene LOX2 (At3g45140), UniProt P38418, EC 1.13.11.12
  (9Z,12Z)-octadecadienoate + O2 => (13S)-hydroperoxy-(9Z,11E)-octadecadienoate [RHEA:22780] PMID:18949503
  (9Z,12Z,15Z)-octadecatrienoate + O2 => (13S)-hydroperoxy-(9Z,11E,15Z)-octadecatrienoate [RHEA:34495] PMID:18949503
  Cofactors: Fe cation
  Location: Plastid, chloroplast. Cytoplasm
  Evidence for the pathway: by sequence model
Member: Lipoxygenase 3, chloroplastic, gene LOX3 (At1g17420), UniProt Q9LNR3, EC 1.13.11.12
  (9Z,12Z)-octadecadienoate + O2 => (13S)-hydroperoxy-(9Z,11E)-octadecadienoate [RHEA:22780] PMID:18949503
  (9Z,12Z,15Z)-octadecatrienoate + O2 => (13S)-hydroperoxy-(9Z,11E,15Z)-octadecatrienoate [RHEA:34495] PMID:18949503
  Cofactors: Fe cation
  Location: Plastid, chloroplast
  Evidence for the pathway: by sequence model
Member: Lipoxygenase 4, chloroplastic, gene LOX4 (At1g72520), UniProt Q9FNX8, EC 1.13.11.12
  (9Z,12Z)-octadecadienoate + O2 = (13S)-hydroperoxy-(9Z,11E)-octadecadienoate [RHEA:22780] PMID:18949503
  (9Z,12Z,15Z)-octadecatrienoate + O2 = (13S)-hydroperoxy-(9Z,11E,15Z)-octadecatrienoate [RHEA:34495] PMID:18949503
  Cofactors: Fe cation
  Location: Plastid, chloroplast
  Function: Plant lipoxygenases may be involved in a number of diverse aspects of plant physiology including growth and development, pest resistance, and senescence or responses to wounding. Catalyzes the hydroperoxidation of lipids containing a cis,cis-1,4-pentadiene structure (By similarity). 13S-lipoxygenase that can use linolenic acid as substrates.
  Evidence for the pathway: by sequence model
Member: Linoleate 9S-lipoxygenase 5, gene LOX5 (At3g22400), UniProt Q9LUW0, EC 1.13.11.58
  (9Z,12Z)-octadecadienoate + O2 => (9S)-hydroperoxy-(10E,12Z)-octadecadienoate [RHEA:30291] PMID:18949503
  (9Z,12Z,15Z)-octadecatrienoate + O2 => (9S)-hydroperoxy-(10E,12Z,15Z)-octadecatrienoate [RHEA:51248] PMID:18949503
  Cofactors: Fe cation
  Function: 9S-lipoxygenase that can use linoleic acid or linolenic acid as substrates. Plant lipoxygenases may be involved in a number of diverse aspects of plant physiology including growth and development, pest resistance, and senescence or responses to wounding. Catalyzes the hydroperoxidation of lipids containing a cis,cis-1,4-pentadiene structure. Function as regulators of root development by controlling the emergence of lateral roots (PubMed:17369372, PubMed:18949503). 9S-lypoxygenase-derived oxylipins may play an antagonistic role to ethylene signaling in the control of responses involving oxidative stress, lipid peroxidation and plant defense (PubMed:21481031). LOX5-derived oxylipins may facilitate performance of green peach aphid (Myzus persicae) on foliage (PubMed:21481031). 9S-lypoxygenase-derived oxylipins are engaged during infection to control the balance between salicylic acid (SA) and jasmonate (JA) signaling to facilitate infection by the fungal pathogen Fusarium graminearum (PubMed:26075826). 9S-lypoxygenase-derived oxylipins activate brassinosteroid signaling to promote cell wall-based defense and limit pathogen infection (PubMed:26417008). Does not seem to contribute to the oxidation of free fatty acids during seed aging (PubMed:28371855).
  Evidence for the pathway: by sequence model
Member: Lipoxygenase 6, chloroplastic, gene LOX6 (At1g67560), UniProt Q9CAG3, EC 1.13.11.12
  (9Z,12Z)-octadecadienoate + O2 = (13S)-hydroperoxy-(9Z,11E)-octadecadienoate [RHEA:22780] PMID:18949503
  (9Z,12Z,15Z)-octadecatrienoate + O2 = (13S)-hydroperoxy-(9Z,11E,15Z)-octadecatrienoate [RHEA:34495] PMID:18949503
  Cofactors: Fe cation
  Location: Plastid, chloroplast
  Function: Plant lipoxygenases may be involved in a number of diverse aspects of plant physiology including growth and development, pest resistance, and senescence or responses to wounding. Catalyzes the hydroperoxidation of lipids containing a cis,cis-1,4-pentadiene structure (By similarity). 13S-lipoxygenase that can use linolenic acid as substrates.
  Evidence for the pathway: by sequence model
Member: Methylesterase 1, gene MES1 (At2g23620), UniProt Q8S8S9, EC 3.1.1.-
  methyl (indol-3-yl)acetate + H2O => (indol-3-yl)acetate + methanol + H(+) [RHEA:32919] PMID:18467465
  methyl (-)-jasmonate + H2O => jasmonate + methanol + H(+) [RHEA:55372] PMID:18467465
  methyl salicylate + H2O => salicylate + methanol + H(+) [RHEA:33611] PMID:18467465
  Regulation: Esterase activity is down-regulated by salicylic acid (SA).
  Evidence for the pathway: experimental (PMID:18467465)
Member: Methylesterase 10, gene MES10 (At3g50440), UniProt Q8S9K8, EC 3.1.1.-
  methyl (-)-jasmonate + H2O => jasmonate + methanol + H(+) [RHEA:55372] PMID:18467465
  Function: Methylesterase shown to have methyl jasmonate (MeJA) esterase activity in vitro.
  Evidence for the pathway: experimental (PMID:18467465)
Member: pFDCC methylesterase MES16, gene MES16 (At4g16690), UniProt O23512, EC 3.1.1.-
  methyl (indol-3-yl)acetate + H2O => (indol-3-yl)acetate + methanol + H(+) [RHEA:32919] PMID:18467465
  methyl (-)-jasmonate + H2O => jasmonate + methanol + H(+) [RHEA:55372] PMID:18467465
  primary fluorescent dioxobilin-type chlorophyll catabolite + H2O => O13(4)-desmethyl pFDCC + methanol + H(+) [RHEA:67176] PMID:23723324
  Location: Cytoplasm
  Evidence for the pathway: experimental (PMID:18467465)
Member: Methylesterase 2, gene MES2 (At2g23600), UniProt O80476, EC 3.1.1.-
  methyl (indol-3-yl)acetate + H2O => (indol-3-yl)acetate + methanol + H(+) [RHEA:32919] PMID:18467465
  methyl (-)-jasmonate + H2O => jasmonate + methanol + H(+) [RHEA:55372] PMID:18467465
  methyl salicylate + H2O => salicylate + methanol + H(+) [RHEA:33611] PMID:18467465
  methyl nicotinate + H2O => nicotinate + methanol + H(+) [RHEA:85503] PMID:30055263
  Regulation: Esterase activity is down-regulated by salicylic acid (SA). Down-regulated by agrochemicals Paraoxon, 3,4-DCl and Profenofos.
  Function: Methylesterase shown to have carboxylesterase activity, methyl indole-3-acetic acid (MeIAA) esterase activity, methyl salicylate (MeSA) esterase activity and methyl jasmonate (MeJA) esterase activity in vitro (PubMed:18467465, PubMed:18643994). Involved in the regulation of nicotinamide adenine dinucleotide (NAD) biosynthesis via the reversible methylation of nicotinate (NA), especially under abiotic stress (PubMed:30055263). Prevents the long-distance transport of MeNA (nicotinate methyl ester), such as the transfer from roots to leaves (PubMed:30055263).
  Evidence for the pathway: experimental (PMID:18467465)
Member: Methylesterase 3, gene MES3 (At2g23610), UniProt O80477, EC 3.1.1.-
  methyl (indol-3-yl)acetate + H2O => (indol-3-yl)acetate + methanol + H(+) [RHEA:32919] PMID:18467465
  methyl (-)-jasmonate + H2O => jasmonate + methanol + H(+) [RHEA:55372] PMID:18467465
  Evidence for the pathway: experimental (PMID:18467465)
Member: Methylesterase 9, gene MES9 (At4g37150), UniProt O23171, EC 3.1.1.-
  methyl (indol-3-yl)acetate + H2O => (indol-3-yl)acetate + methanol + H(+) [RHEA:32919] PMID:18467465
  methyl (-)-jasmonate + H2O => jasmonate + methanol + H(+) [RHEA:55372] PMID:18467465
  methyl salicylate + H2O => salicylate + methanol + H(+) [RHEA:33611] PMID:18467465
  Regulation: Esterase activity is down-regulated by salicylic acid (SA).
  Function: Methylesterase shown to have carboxylesterase activity, methyl indole-3-acetic acid (MeIAA) esterase activity, methyl salicylate (MeSA) esterase activity and methyl jasmonate (MeJA) esterase activity in vitro. Required to convert methyl salicylate (MeSA) to salicylic acid (SA) as part of the signal transduction pathways that activate systemic acquired resistance in systemic tissue. MeSA is believed to be an inactive form that needs to be demethylated to exert a biological effect.
  Evidence for the pathway: experimental (PMID:18467465)
Member: 12-oxophytodienoate reductase 1, gene OPR1 (At1g76680), UniProt Q8LAH7, EC 1.3.1.42
  (1S,2S)-OPC-8 + NADP(+) = (9S,13S,15Z)-12-oxophyto-10,15-dienoate + NADPH + H(+) [RHEA:21888] PMID:10872231, PMID:9346960
  Cofactors: FMN
  Location: Cytoplasm
  Evidence for the pathway: curator inference
Member: 12-oxophytodienoate reductase 2, gene OPR2 (At1g76690), UniProt Q8GYB8, EC 1.3.1.42, 1.3.1.-
  (1S,2S)-OPC-8 + NADP(+) = (9S,13S,15Z)-12-oxophyto-10,15-dienoate + NADPH + H(+) [RHEA:21888] PMID:10872231
  a 4,5-didehydrojasmonate + NADPH + H(+) = a jasmonate + NADP(+) [RHEA:58072] PMID:29291349
  Cofactors: FMN
  Location: Cytoplasm
  Evidence for the pathway: curator inference
Member: 12-oxophytodienoate reductase 3, gene OPR3 (At2g06050), UniProt Q9FUP0, EC 1.3.1.42
  (1S,2S)-OPC-8 + NADP(+) = (9S,13S,15Z)-12-oxophyto-10,15-dienoate + NADPH + H(+) [RHEA:21888] PMID:10872231, PMID:11094980
  Cofactors: FMN
  Location: Peroxisome
  Function: Specifically cleaves olefinic bonds in cyclic enones (PubMed:11094980). Involved in the biosynthesis of jasmonic acid (JA) and perhaps in biosynthesis or metabolism of other oxylipin signaling moleclules (PubMed:10872231, PubMed:10973494, PubMed:29291349). Required for the spatial and temporal regulation of JA levels during dehiscence of anthers, promoting the stomium degeneration program (PubMed:10899973, PubMed:10973494). In vitro, reduces 9S,13S-12-oxophytodienoic acid (9S,13S-OPDA) and 9R,13R-OPDA to 9S,13S-OPC-8:0 and 9R,13R-OPC-8:0, respectively (PubMed:10872231). Can detoxify the explosive 2,4,6-trinitrotoluene (TNT) in vitro by catalyzing its nitroreduction to form hydroxylamino-dinitrotoluene (HADNT) (PubMed:19605548).
  Evidence for the pathway: curator inference

Pathway: oxylipin biosynthesis (lipid metabolism) in Arabidopsis thaliana (Mouse-ear cress).
